Automatic matches of the figure's words to Homo sapiens gene names (unchecked): PSC, CDC42, DIP, WG

Caption: Our schematic diagram of a WT LG with the PSC in red, the MZ in green and the CT in grey. Slit from the CT activates the Robo signalling pathway in the PSC. Robo signalling controls PSC cell clustering and proliferation. Proposed interactions between Robos, bone morphogenetic protein/decapentaplegic (BMP/Dpp) signalling, DE-cadherin and Cdc42 activity for the control of PSC cell proliferation and clustering are indicated. Dlp expression in the PSC is also controlled by Collier/Knot (Col/kn) transcription factor, and Wint/Wingless (Wnt/Wg) signalling activates dmyc expression.
Paper: Vascular control of the Drosophila haematopoietic microenvironment by Slit/Robo signalling. Ismaël Morin-Poulard, et al. Nat Commun. 2016;7:11634. PMC4874035, F7
Pathway figure: Vascular control of the haematopoietic microenvironment by Slit/Robo signalling.
